Reaction: GTP-gamma-S <-> 3',5'-Cyclic GMP + Thiopyrophosphate (SABIO-RK)

Dictyostelium discoideum: guanylate cyclase (EC 4.6.1.2).
  GTP-gamma-S => 3',5'-Cyclic GMP + Thiopyrophosphate; rate law Michaelis-Menten; pH 7, 25 °C; Km(GTP-gamma-S) 0.000116 ± 1.9e-05 M, Vmax 1.917e-09 ± 3e-10 mol s^-1 g^-1, concentration(GTP-gamma-S) 1.25e-05 to 0.0009 M
Dictyostelium discoideum: guanylate cyclase (EC 4.6.1.2), gca (Q553Y7). Source: GTPgammaS regulation of a 12-transmembrane guanylyl cyclase is retained after mutation to an adenylyl cyclase (PMID 11522784).
  GTP-gamma-S => Thiopyrophosphate + 3',5'-Cyclic GMP; rate law Michaelis-Menten; recombinant; pH 7; concentration(3',5'-Cyclic GMP) 5e-05 to 0.0005 M, Km(3',5'-Cyclic GMP) 0.0002 M, Vmax 1.25e-09 mol s^-1 g^-1